Curated chemical-gene interactions, Comparative Toxicogenomics Database
Organism: Homo sapiens

The compound results in increased phosphorylation of protein:
- SRC (PMID 30849679)

The compound results in decreased activity of protein:
- TYR (PMID 30849679)

Interactions in context:
- 2-(2-amino-3-methoxyphenyl)-4H-1-benzopyran-4-one inhibits the reaction [[Cycloheximide co-treated with the compound] results in increased degradation of MITF protein] (PMID 30849679)
- [Cycloheximide co-treated with the compound] results in increased degradation of MITF protein (PMID 30849679)

Effects on cell and tissue processes:
- 2-(2-amino-3-methoxyphenyl)-4H-1-benzopyran-4-one inhibits the reaction [[the compound affects melanin biosynthetic process] which results in decreased abundance of Melanins], in Melanocytes, Cells, Cultured (PMID 30849679)
- the compound affects melanin biosynthetic process, in Melanocytes, Cells, Cultured (PMID 30849679)
- [the compound affects melanin biosynthetic process] which results in decreased abundance of Melanins, in Melanocytes, Cells, Cultured (PMID 30849679)

Compound: 4-(1-phenylethyl)-1,3-benzenediol (MeSH C512391)
